Pathway figure: Surfactant protein D alleviates chondrocytes senescence by upregulating SIRT3/SOD2 pathway in osteoarthritis
Paper: Surfactant protein D alleviates chondrocytes senescence by upregulating SIRT3/SOD2 pathway in osteoarthritis. Huanyu Jiang, et al. Mol Med. 2025;31(NA). PMC12044875, F8
Automatic matches of the figure's words to Homo sapiens gene names (unchecked): SIRT3, SOD2, SOD2-OT1, SFTPD, TP53, TP63, TP73, CDKN2A, H3P10, ASPRV1, CDKN1A, TCEAL1, NSG1, H3P16

Caption: Cartoon diagram showing the molecular mechanism hypothesis that SP-D alleviates chondrocyte senescence by upregulating SIRT3/SOD2 signaling pathway
